hsa-miR-30b*
Organism: Homo sapiens
Identifier: MIMAT0004589

Regulation collected from pathway and interaction resources:
EPAS1 (Endothelial PAS domain-containing protein 1) induces transcription of hsa-miR-30b* [TransmiR; PMID 24517586]
EZH2 (Histone-lysine N-methyltransferase EZH2) represses transcription of hsa-miR-30b* [TransmiR; PMID 23728339]
HIF1A (Hypoxia-inducible factor 1-alpha) induces transcription of hsa-miR-30b* [TransmiR; PMID 24517586]
MYC (Myc proto-oncogene protein) represses transcription of hsa-miR-30b* [TransmiR; PMID 18066065]
NFKB1 (Nuclear factor NF-kappa-B p105 subunit) represses transcription of hsa-miR-30b* [TransmiR; PMID 24418602]
RELA (Transcription factor p65) induces transcription of hsa-miR-30b* [TransmiR; PMID 20144951]